MNXR99594: Formate-hydrogen lyase

Reaction: H2 + CO2 = H(+) + formate
Mass and charge balanced.
EC numbers: 1.17.98.-

The same reaction in each source database:
- BiGG FHL (Formate-hydrogen lyase): CO2 CO2 + Hydrogen = Formate + H+
- KEGG R12754: CO2 + Hydrogen <=> Formate
- MetaCyc FHLMULTI-RXN: H+ + formate => CO2 + H2
- Rhea 27610: formate + H(+) = H2 + CO2
- ModelSEED rxn08518 (FHLMULTI-RXN.c; F or mate-hydrogen lyase; Formate-hydrogen lyase): Formate + H+ = CO2 + H2
- ModelSEED rxn30547 (F or mate-hydrogen lyase; FHLe; Formate-hydrogen lyase): Formate + H+ = CO2 + H2
- VMH FHL: h + Formate => Carbon dioxide + Hydrogen
